# Tubulin polyglutamylase complex
Type: complex
Organism: Homo sapiens
Identifier: SIGNOR-C621
Members: TPGS2, TTLL1, TPGS1, LRRC49, NICN1

Curated causal relations that act on it:
C11orf49 (Centriolar satellite-associated tubulin polyglutamylase complex regulator 1) stabilizes Tubulin polyglutamylase complex (complex) by binding.
  Evidence (PMID 34782749; Homo sapiens): Here we identified a novel regulator of the tubulin polyglutamylase complex (TPGC), C11ORF49/CSTPP1, that regulates cytoskeletal organization, nuclear shape, and cilium disassembly. Mechanistically, loss of C11ORF49/CSTPP1 impacts the assembly and stability of the TPGC, which modulates long-chain polyglutamylation levels on microtubules (MTs) and thereby balances the binding of MT-associated proteins and actin nucleators.

LRRC49 (Leucine-rich repeat-containing protein 49) is a component of Tubulin polyglutamylase complex (complex).
  Evidence (PMID 34782749; Homo sapiens): Tubulin polyglutamylase complex (TPGC) was the first protein complex identified with tubulin polyglutamylase activity.12,13 TPGC is comprised of a catalytic subunit, tubulin tyrosine ligase-like 1 (TTLL1), and four additional subunits, tubulin polyglutamylase complex subunits 1 and 2 (TPGS1 and TPGS2), leucine rich repeat containing 49 (LRRC49), and nicolin 1 (NICN1).

NICN1 (Nicolin-1) is a component of Tubulin polyglutamylase complex (complex).
  Evidence (PMID 34782749; Homo sapiens): Tubulin polyglutamylase complex (TPGC) was the first protein complex identified with tubulin polyglutamylase activity.12,13 TPGC is comprised of a catalytic subunit, tubulin tyrosine ligase-like 1 (TTLL1), and four additional subunits, tubulin polyglutamylase complex subunits 1 and 2 (TPGS1 and TPGS2), leucine rich repeat containing 49 (LRRC49), and nicolin 1 (NICN1).

TPGS1 (Tubulin polyglutamylase complex subunit 1) is a component of Tubulin polyglutamylase complex (complex).
  Evidence (PMID 34782749; Homo sapiens): Tubulin polyglutamylase complex (TPGC) was the first protein complex identified with tubulin polyglutamylase activity.12,13 TPGC is comprised of a catalytic subunit, tubulin tyrosine ligase-like 1 (TTLL1), and four additional subunits, tubulin polyglutamylase complex subunits 1 and 2 (TPGS1 and TPGS2), leucine rich repeat containing 49 (LRRC49), and nicolin 1 (NICN1).

TPGS2 (Tubulin polyglutamylase complex subunit 2) is a component of Tubulin polyglutamylase complex (complex).
  Evidence (PMID 34782749; Homo sapiens): Tubulin polyglutamylase complex (TPGC) was the first protein complex identified with tubulin polyglutamylase activity.12,13 TPGC is comprised of a catalytic subunit, tubulin tyrosine ligase-like 1 (TTLL1), and four additional subunits, tubulin polyglutamylase complex subunits 1 and 2 (TPGS1 and TPGS2), leucine rich repeat containing 49 (LRRC49), and nicolin 1 (NICN1).

TTLL1 (Polyglutamylase complex subunit TTLL1) is a component of Tubulin polyglutamylase complex (complex).
  Evidence (PMID 34782749; Homo sapiens): Tubulin polyglutamylase complex (TPGC) was the first protein complex identified with tubulin polyglutamylase activity.12,13 TPGC is comprised of a catalytic subunit, tubulin tyrosine ligase-like 1 (TTLL1), and four additional subunits, tubulin polyglutamylase complex subunits 1 and 2 (TPGS1 and TPGS2), leucine rich repeat containing 49 (LRRC49), and nicolin 1 (NICN1).